Rab5a (MGI:MGI:105926)
Organism: Mus musculus
Type: Gene Ontology causal activity model

Annotated activities:
- Rab5a has GTPase activity [author statement supported by traceable reference: PMID 8197185]
- Rab5a has guanyl nucleotide binding [direct assay: PMID 12446704]
- Rab5a acts causally upstream of or within endocytosis [direct assay: PMID 12446704]
- Rab5a has protein binding; input Rbsn [physical interaction: PMID 20534488]
- Rab5a has protein binding; input Eea1 [physical interaction: PMID 20534488]
Other statements:
- Rab5a (located in actin cytoskeleton) [direct assay: PMID 21419809]
- Rab5a (located in cytoplasm) [sequence orthology: PMID 21266579]
- Rab5a (located in early endosome (part of fibroblast)) [direct assay: PMID 17765678]
- Rab5a (located in early endosome) [direct assay: PMID 12446704]
- Rab5a (located in endocytic vesicle) [direct assay: PMID 8197185]
- Rab5a (located in endosome) [direct assay: PMID 22783020]
- Rab5a (located in membrane raft) [direct assay: PMID 12388596]
- Rab5a (located in phagocytic vesicle) [direct assay: PMID 22493499]
- Rab5a (located in plasma membrane) [direct assay: PMID 8197185]
- Rab5a (located in ruffle) [direct assay: PMID 12446704]